Sort1 (MGI:MGI:1338015)
Organism: Mus musculus
Type: Gene Ontology causal activity model

Annotated activities:
- Sort1 acts causally upstream of or within protein targeting to lysosome [mutant phenotype: PMID 19732768]
- Sort1 acts causally upstream of or within endocytosis [mutant phenotype: PMID 24163244]
- Sort1 acts causally upstream of or within negative regulation of fat cell differentiation [direct assay: PMID 24928897]
- Sort1 has protein binding; input Ap1s2 [physical interaction: PMID 24928897]
- Sort1 has protein binding; input Dlk1 [physical interaction: PMID 24928897]
Other statements:
- Sort1 (located in cytoplasmic vesicle membrane) [direct assay: PMID 12490950]
- Sort1 (located in trans-Golgi network transport vesicle) [direct assay: PMID 15078902]